Drug group: Sulfadimethoxine
KEGG drug group DG00600

Class
  Antibacterial
  DG01787  Sulfonamide antibacterial
  DG01786  Long-acting sulfonamide

Members
  D01142  Sulfadimethoxine (JAN/USP)
  D08538  Sulfadimethoxine sodium (USP)

Comment
  ATC code: J01ED01
